Cyclophosphamide Metabolism Pathway
Source: PathBank, through Pathway Commons. Organism: Homo sapiens.
Genes (9): ALDH1A1, ALDH3A1, CYP2A6, CYP2B6, CYP2C19, CYP2C8, CYP2C9, CYP3A4, GSTM1
Small molecules (15): 3-Dechloroethylifosfamide; 4-Glutathionyl cyclophosphamide; 4-Ketocyclophosphamide; 4-hydroxycyclophosphamide; Aldophosphamide; Carboxyphosphamide; acrolein; acrylic acid; bis(2-chloroethyl)amine; chloride; chloroacetaldehyde; cyclophosphamide; glutathione; hydrogen peroxide; phosphoramide mustard
The pairs below are inferred automatically from reactions and complexes. Any citations are for those, not for the pair itself.

Binary relations derived from the pathway's reactions:
Each of CYP2A6, CYP2B6 catalyses a step that precedes the step catalysed by CYP3A4 [PMID 28478157, 31629065].
CYP2C19 catalyses a step that precedes the step catalysed by CYP3A4 [PMID 2271712, 9047321, 9714305, 16790556, 28478157, 31629065].
CYP2C8 catalyses a step that precedes the step catalysed by CYP3A4 [PMID 15155557, 17286541, 28478157, 31629065].
CYP2C9 catalyses a step that precedes the step catalysed by CYP3A4 [PMID 21277363].
Aldophosphamide is consumed under control of ALDH1A1, ALDH3A1, GSTM1.
acrolein is consumed under control of ALDH1A1 [PMID 22339434]; ALDH3A1.
glutathione is consumed under control of GSTM1 [PMID 6095330, 7826396, 8886613, 9084911, 9545290, 10973735].
4-hydroxycyclophosphamide is consumed under control of CYP3A4.
cyclophosphamide is consumed under control of CYP2A6, CYP2C8; CYP2B6 [PMID 12872138, 15769884, 16183265, 16546968, 17502835, 18212249 and 3 more]; CYP2C19 [PMID 16116487, 30500380]; CYP2C9 [PMID 11377097, 24819615]; CYP3A4 [PMID 11377097, 16087946, 25860621, 30500380].
Aldophosphamide is used to produce 4-Glutathionyl cyclophosphamide, 4-hydroxycyclophosphamide, Carboxyphosphamide, acrolein, phosphoramide mustard.
Carboxyphosphamide is used to produce bis(2-chloroethyl)amine.
acrolein is used to produce acrylic acid.
glutathione is used to produce 4-Glutathionyl cyclophosphamide.
4-hydroxycyclophosphamide is used to produce 4-Ketocyclophosphamide, Aldophosphamide.
cyclophosphamide is used to produce 3-Dechloroethylifosfamide, 4-hydroxycyclophosphamide, chloroacetaldehyde, hydrogen peroxide.
phosphoramide mustard is used to produce chloride.
Each of ALDH1A1, ALDH3A1 controls production of Carboxyphosphamide, acrylic acid.
CYP2A6 controls production of 4-hydroxycyclophosphamide.
Each of CYP2B6, CYP2C9 controls production of 4-hydroxycyclophosphamide [PMID 12629583, 24819615].
CYP2C19 controls production of 4-hydroxycyclophosphamide [PMID 12629583, 30500380].
CYP2C8 controls production of 4-hydroxycyclophosphamide [PMID 12629583].
CYP3A4 controls production of 3-Dechloroethylifosfamide, 4-Ketocyclophosphamide, chloroacetaldehyde; hydrogen peroxide [PMID 25061110]; 4-hydroxycyclophosphamide [PMID 30500380].
GSTM1 controls production of 4-Glutathionyl cyclophosphamide.
Aldophosphamide reacts with glutathione.